a peptide antigen (cpd43466) in ModelSEED biochemistry

Formed in:
- H2O [inside] + ATP [inside] + a peptide antigen [inside] => ADP [inside] + Phosphate [inside] + H+ [inside] + a peptide antigen [outside] (rxn55989)